8,8-dihydroxy-trans-neoxanthin (cpd32661) in ModelSEED biochemistry

formula C40H58O6, charge 0, mass 634.895; SMILES C\C(C=C=C1C(C)(C)C[C@H](O)C[C@@]1(C)O)=C/C=C/C(C)=C/C=C/C=C(C)/C=C/C=C(\C)C(O)(O)C[C@@]12O[C@]1(C)C[C@@H](O)CC2(C)C; InChIKey VUJDOYVYDZTBFH-ZSLFKWPESA-N

MetaCyc CPD-20697

Formed in:
- O2 + Donor-H2 + 8-hydroxy-trans-neoxanthin <=> H2O + Acceptor + 8,8-dihydroxy-trans-neoxanthin (rxn46160)
Consumed in:
- 8,8-dihydroxy-trans-neoxanthin => H2O + 8-oxo-trans-neoxanthin (rxn48379)